integrin beta 2
KEGG ortholog K06464
Symbol: ITGB2, CD18

## Pathways
  Rap1 signaling pathway (map04015)
  Phagosome (map04145)
  Hippo signaling pathway (map04390)
  Cell adhesion molecules (map04514)
  IgSF CAM signaling (map04517)
  Integrin signaling (map04518)
  Complement and coagulation cascades (map04610)
  Neutrophil extracellular trap formation (map04613)
  Natural killer cell mediated cytotoxicity (map04650)
  Leukocyte transendothelial migration (map04670)
  Regulation of actin cytoskeleton (map04810)
  Pertussis (map05133)
  Legionellosis (map05134)
  Leishmaniasis (map05140)
  Malaria (map05144)
  Amoebiasis (map05146)
  Staphylococcus aureus infection (map05150)
  Tuberculosis (map05152)
  Human T-cell leukemia virus 1 infection (map05166)
  Rheumatoid arthritis (map05323)
  Viral myocarditis (map05416)

## Diseases
  Leukocyte adhesion deficiency (H00099)

## Functional classification
  KEGG Orthology (KO) > Brite Hierarchies > Protein families: genetic information processing > Membrane trafficking
  KEGG Orthology (KO) > Brite Hierarchies > Protein families: signaling and cellular processes > Exosome
  KEGG Orthology (KO) > Brite Hierarchies > Protein families: signaling and cellular processes > Cell adhesion molecules
  KEGG Orthology (KO) > Brite Hierarchies > Protein families: signaling and cellular processes > CD molecules
  Membrane trafficking > Endocytosis > Phagocytosis > Integrins (complement receptors)
  Exosome > Exosomal proteins > Exosomal proteins of haemopoietic cells  (B-cell, T-cell, DC-cell, reticulocyte, and mast cell)
  Cell adhesion molecules > Integrins > Integrin beta subunits
  CD molecules > Proteins

## Genes in model organisms
  Homo sapiens (human): ITGB2
  Mus musculus (house mouse): Itgb2, Itgb2l
  Rattus norvegicus (rat): Itgb2
  Danio rerio (zebrafish): itgb2

## Cross-references
  GO: 0030369
  TC: 9.B.87.1

## References
  Kishimoto TK et al. Cloning of the beta subunit of the leukocyte adhesion proteins: homology to an extracellular matrix receptor defines a novel supergene family. Cell 48:681-90 (1987) PMID:3028646
  Xu J et al. Nonmuscle myosin light-chain kinase mediates neutrophil transmigration in sepsis-induced lung inflammation by activating beta2 integrins. Nat Immunol 9:880-6 (2008) doi:10.1038/ni.1628
